FMN regulon
Clostridium bartlettii DSM 16795, RegPrecise 3

Biological process: Riboflavin biosynthesis
Effector: Flavin mononucleotide
Regulator family: RF00050
Regulog: FMN - Clostridiaceae
Regulator type: RNA regulatory element
Size: 6 genes in 3 operons
Method: comparative genomics reconstruction; positions are relative to the first gene's start codon

Regulated operons:
- fggY. Element: TATATGTCTTCGGGG... at -211 (score 121.3). Genes: fggY (CLOBAR_00632): Sugar (pentulose and hexulose) kinase, FGGY family.
- ribD-ribE-ribBA-ribH. Element: GATTATTCTTCGGGG... at -253 (score 120.7). Genes: ribD (CLOBAR_00909): Diaminohydroxyphosphoribosylaminopyrimidine deaminase (EC 3.5.4.26) / 5-amino-6-(5-phosphoribosylamino)uracil reductase (EC 1.1.1.193); ribE (CLOBAR_00908): Riboflavin synthase alpha chain (EC 2.5.1.9); ribBA (CLOBAR_00907): 3,4-dihydroxy-2-butanone 4-phosphate synthase / GTP cyclohydrolase II (EC 3.5.4.25); ribH (CLOBAR_00906): 6,7-dimethyl-8-ribityllumazine synthase (EC 2.5.1.9).
- ribU. Element: AAAAAATCTTCGGGG... at -231 (score 119.4). Genes: ribU (CLOBAR_00719): Substrate-specific component RibU of riboflavin ECF transporter.
